Category: ABCA;Active_transporters
Organism: Homo sapiens
Source: Almen2009, classes

Members (6):
- ABCA10, ABCA13, ABCA6, ABCA7, ABCA8, ABCA9